Reaction: 4-Hydroxycyclophosphamide <=> Aldophosphamide
KEGG reaction R08278

[Equation]
4-Hydroxycyclophosphamide <=> Aldophosphamide

[Compounds]
- 4-Hydroxycyclophosphamide (C07643, C7H15Cl2N2O3P)
- Aldophosphamide (C07645, C7H15Cl2N2O3P)

[Substrate-product pairs]
- 4-Hydroxycyclophosphamide / Aldophosphamide (RC02240)

[Pathways]
- Drug metabolism - cytochrome P450 (map00982)

[Comment]
- tautomeric equilibrium
